Regulated entity: KDM4D
Type: protein
Organism: Homo sapiens
Identifier: Q6B0I6
Protein name: Lysine-specific demethylase 4D

Curated causal relations that act on it:
2-oxoglutarate(2-) (small molecule) up-regulates the activity of KDM4D by chemical activation.
  Evidence (PMID 29981745): Histone lysine demethylases (KDMs) are 2-oxoglutarate-dependent dioxygenases (2-OGDDs) that regulate gene expression by altering chromatin structure.  2-OG is a central intermediate of the Krebs cycle, where it is produced by isocitrate dehydrogenase (IDH) isoenzymes 2 and 3.